Relations of Homo sapiens DNAJC7 in Comparative Toxicogenomics Database, through Pathway Commons
Pathway Commons computed the links between genes from records about chemicals. Many just mean that two genes share a chemical or a treatment in the cited papers.

DNAJC7 has its expression controlled by PPARA [PMID 19710929].
DNAJC7 has its state changed by ABCC1 [PMID 12018890, 23052202, 26598702]; AQP9 [PMID 15336539, 16968895, 19100828, 23563754, 25953102, 26598702]; CSF3 [PMID 22940758, 26598702]; OGA; SLC2A1 [PMID 17064664, 26598702].
DNAJC7 is affected by (-)-demecolcine [PMID 23649840]; Aflatoxin B2 alpha [PMID 30157460]; Arsenic Trioxide [PMID 25419056, 26598702]; CH-223191 [PMID 28655636]; Lactic Acid [PMID 30851411]; Resveratrol [PMID 23557933]; Selenium [PMID 19244175]; Vincristine [PMID 23649840]; Vitamin E [PMID 19244175]; acrylamide [PMID 32763439]; benzo[a]pyrene [PMID 27901495, 30157460]; benzo[e]pyrene [PMID 30157460]; bisphenol A [PMID 29275510, 30816183, 32156529, 32528016, 33221593, 33670352 and 2 more]; butanal [PMID 26079696]; carbamazepine [PMID 24752500]; copper(II) sulfate [PMID 19549813]; diclofenac [PMID 24752500]; dicrotophos [PMID 28302478]; enzyme inhibitor [PMID 23301498]; hydrogen peroxide [PMID 20044591]; ivermectin [PMID 32959892]; lead(0) [PMID 28903495]; methapyrilene [PMID 30157460]; ozone [PMID 35430440]; paracetamol [PMID 21420995, 29067470, 33387578].
DNAJC7 is affected by pirinixic acid [PMID 19710929]; potassium chromate [PMID 22714537]; testosterone enanthate [PMID 17440010]; trichostatin A [PMID 28542535]; valproic acid [PMID 25979313, 29501571].